Organism: Homo sapiens
Source: CollecTRI2
Regulator class: transcription cofactor
Content: signed links from curated resources and from text mining of abstracts (ExTRI2); counts in brackets are statements of an increase or a decrease

Activated targets (9):
- ERBB2 (erb-b2 receptor tyrosine kinase 2): ExTRI2, SIGNOR (3 up, 0 down); PMID 16554461
- MCL1 (MCL1 apoptosis regulator, BCL2 family member): ExTRI2; PMID 23451269
- CBLB (Cbl proto-oncogene B): ExTRI2; PMID 19592273
- EIF4EBP1 (eukaryotic translation initiation factor 4E binding protein 1): ExTRI2; PMID 36374959
- MTOR (mechanistic target of rapamycin kinase): ExTRI2; PMID 36374959
- LILRB4 (leukocyte immunoglobulin like receptor B4): ExTRI2; PMID 28931525
- MYH11 (myosin heavy chain 11): ExTRI2; PMID 29949133
- FOXP3 (forkhead box P3): ExTRI2 (2 up, 0 down); PMID 25695215
- AKT1 (AKT serine/threonine kinase 1): ExTRI2 (2 up, 0 down); PMID 36374959, 23451269

Repressed targets (7):
- CFLAR (CASP8 and FADD like apoptosis regulator): ExTRI2; PMID 29374180
- IFNG (interferon gamma): ExTRI2 (1 up, 2 down); PMID 30629240
- NOTCH1 (notch receptor 1): ExTRI2 (0 up, 4 down); PMID 28263185, 19564409, 28122586, 29440432
- PLCG1 (phospholipase C gamma 1): ExTRI2; PMID 25000980
- PRKCQ (protein kinase C theta): ExTRI2 (0 up, 4 down); PMID 25000980
- SGK1 (serum/glucocorticoid regulated kinase 1): ExTRI2; PMID 36374959
- SMARCC1 (SWI/SNF related BAF chromatin remodeling complex subunit C1): ExTRI2 (0 up, 2 down); PMID 16341126

Targets with no sign in the literature, given a positive sign by the database's default rules (1):
- GADD45B (growth arrest and DNA damage inducible beta): ExTRI2; PMID 19592273

Regulator: DTX1 (deltex E3 ubiquitin ligase 1)
